Organism: Francisella tularensis subsp. tularensis (strain FSC 198)

Member: Glycerol-3-phosphate dehydrogenase [NAD(P)+], gene gpsA (FTF0871), UniProt Q14HX3, EC 1.1.1.94
  dihydroxyacetone phosphate + NADH + H(+) => sn-glycerol 3-phosphate + NAD(+) [RHEA:11092]
  dihydroxyacetone phosphate + NADPH + H(+) => sn-glycerol 3-phosphate + NADP(+) [RHEA:11096]
  Location: Cytoplasm
  Function: Catalyzes the reduction of the glycolytic intermediate dihydroxyacetone phosphate (DHAP) to sn-glycerol 3-phosphate (G3P), the key precursor for phospholipid synthesis.
  Evidence for the pathway: by sequence model

Pathway: glycerophospholipid metabolism (membrane lipid metabolism) in Francisella tularensis subsp. tularensis (strain FSC 198).
